Reaction: O2 + trans-2,3-Dihydroxycinnamate <-> 2-Hydroxy-6-ketononatrienedioate (SABIO-RK)
Pathways: Degradation of aromatic compounds; Metabolic pathways; Microbial metabolism in diverse environments; Phenylalanine metabolism
KEGG Reaction: R06788
MetaNetX Reaction: MNXR173058

Cupriavidus necator: 3-carboxyethylcatechol 2,3-dioxygenase (EC 1.13.11.16).
  trans-2,3-Dihydroxycinnamate + O2 => 2-Hydroxy-6-ketononatrienedioate; rate law Sigmoidal; recombinant; pH 8, 20 °C; concentration(trans-2,3-Dihydroxycinnamate) 2.8e-06 to 7e-05 M, Km(trans-2,3-Dihydroxycinnamate) 1.4e-05 M
Escherichia coli: 3-carboxyethylcatechol 2,3-dioxygenase (EC 1.13.11.16).
  trans-2,3-Dihydroxycinnamate + O2 => 2-Hydroxy-6-ketononatrienedioate; rate law Michaelis-Menten; pH 8, 20 °C; concentration(trans-2,3-Dihydroxycinnamate) 7.2e-06 to 0.00018 M, Km(trans-2,3-Dihydroxycinnamate) 3.6e-05 M